Glycolysis in Escherichia fergusonii

Class: Carbohydrate degradation

Sub-pathway: pyruvate from D-glyceraldehyde 3-phosphate
Step 1 of 5: Glyceraldehyde-3-phosphate dehydrogenase, gene gapA, UniProt P0C8Z1, EC 1.2.1.12
  D-glyceraldehyde 3-phosphate + phosphate + NAD(+) = (2R)-3-phospho-glyceroyl phosphate + NADH + H(+) [RHEA:10300]
  Location: Cytoplasm
  Function: Catalyzes the oxidative phosphorylation of glyceraldehyde 3-phosphate (G3P) to 1,3-bisphosphoglycerate (BPG) using the cofactor NAD. The first reaction step involves the formation of a hemiacetal intermediate between G3P and a cysteine residue, and this hemiacetal intermediate is then oxidized to a thioester, with concomitant reduction of NAD to NADH. The reduced NADH is then exchanged with the second NAD, and the thioester is attacked by a nucleophilic inorganic phosphate to produce BPG.
  Evidence for the pathway: curator inference
